Reaction: 2 a reduced ferredoxin [iron-sulfur] cluster (MNXM169) + 2 H(+) (MNXM1) + an oxidized thioredoxin (MNXM729078) = 2 an oxidized ferredoxin [iron-sulfur] cluster (MNXM178) + a reduced thioredoxin (MNXM741335)
Mass and charge balanced.

The same reaction in each source database:
- MetaCyc: 2 a reduced ferredoxin [iron-sulfur] cluster + an oxidized thioredoxin + 2 H+ => 2 an oxidized ferredoxin [iron-sulfur] cluster + a reduced thioredoxin

Names: ferredoxin:thioredoxin reductase
EC numbers: 1.8.7.2 (ferredoxin:thioredoxin reductase)
Source identifiers: MetaCyc RXN-9944
MetaNetX MNXR153627
